Pathway figure: CGAS-STING pathway and its cellular and disease functions
Paper: cGAS, an innate dsDNA sensor with multifaceted functions. Yutong Liu, et al. Cell Insight. 2025 Jun;4(3). PMC12135389, F1
Candidate Homo sapiens genes, from OCR of the figure and alias matching: IFNAR1, IFNAR2, CGAS, TBK1, IRF3, TNF, JAK1, TYK2

Caption: The cGAS-STING pathway and its cellular and disease functions. The cGAS-STING signaling pathway surveils cytoplasmic dsDNA to initiate innate immune responses. Free cGAS, a cytoplasmic PRR, lacks a functional active site in resting cells. In the presence of mislocalized dsDNA in the cytoplasm, either the pathogens or the host, cGAS would bind and induce a conformational change, facilitating the oligomerization that simultaneously sandwiches the two dsDNA strands and catalyzing the synthesis of the second messenger 2′3′-cGAMP. cGAMP binds to STING on the ER, inducing a 180° clockwise rotation of STING LBD and unraveling the right-handed crosslinked helices. Subsequently, STING translocates to the ERGIC and the Golgi apparatus, where it oligomerizes and recruits the signaling essential kinase TBK1 and the transcription factor IRF3 to form the canonical signalosome. Activated TBK1 further phosphorylates IRF3 and triggers its dimerization and nuclear translocation to induce the production of IFN-I and ISGs. Additionally, STING recruits IKKs to facilitate the transcription of proinflammatory cytokine genes through the NF-κB signaling pathway. cGAS-STING signaling plays a critical role in cellular functions and diseases through IFN-dependent and independent routes. Abbreviations: LBD, ligand-binding domain; ERGIC, ER-Golgi intermediate compartment; IFN-I, type I Interferon; IKKs, inhibitor of kappa B kinase; NF-κB, nuclear factor kappa-B; SASPs, senescence-associated secretory phenotypes. This figure was created using Figdraw
